Acridone alkaloid biosynthesis (pathway)

ModelSEED model template for mycobacteria. Each reaction is followed by the functional roles that bring it into a model.

S-Adenosyl-L-methionine + Anthranilate <=> S-Adenosyl-homocysteine + H+ + N-Methylanthranilate (rxn00725; conditional)
ATP + CoA + N-Methylanthranilate <=> PPi + AMP + N-Methylanthraniloyl-CoA (rxn05125; conditional)
3 H+ + 3 Malonyl-CoA + N-Methylanthraniloyl-CoA <=> H2O + 4 CoA + 3 CO2 + 1,3-Dihydroxy-N-methylacridone (rxn05016; conditional)